Pathway: lipopolysaccharide biosynthesis
Organism: Flavobacterium johnsoniae (strain ATCC 17061 / DSM 2064 / JCM 8514 / BCRC 14874 / CCUG 350202 / NBRC 14942 / NCIMB 11054 / UW101) (Cytophaga johnsonae)

Class: Bacterial outer membrane biogenesis

Member: 3-deoxy-manno-octulosonate cytidylyltransferase, gene kdsB (Fjoh_4513), UniProt A5FBA3, EC 2.7.7.38
  3-deoxy-alpha-D-manno-oct-2-ulosonate + CTP = CMP-3-deoxy-beta-D-manno-octulosonate + diphosphate [RHEA:23448]
  Location: Cytoplasm
  Evidence for the pathway: by sequence model
